RHEA:10312: terephthalate 1,2-dioxygenase

Enzyme classification: EC 1.14.12.15, terephthalate 1,2-dioxygenase
Equation: terephthalate + NADH + O2 + H(+) = (3S,4R)-3,4-dihydroxycyclohexa-1,5-diene-1,4-dicarboxylate + NAD(+)
Left side:
- terephthalate [terephthalate(2−)]: CHEBI:30043; formula C8H4O4, charge -2; SMILES O=C([O-])c1ccc(C(=O)[O-])cc1
- NADH [NADH(2−)]: CHEBI:57945; formula C21H27N7O14P2, charge -2; SMILES NC(=O)C1=CN([C@@H]2O[C@H](COP(=O)([O-])OP(=O)([O-])OC[C@H]3O[C@@H](n4cnc5c(N)ncnc54)[C@H](O)[C@@H]3O)[C@@H](O)[C@H]2O)C=CC1
- O2 [dioxygen]: CHEBI:15379; formula O2, charge 0; SMILES O=O
- H(+) [hydron]: CHEBI:15378; formula H, charge 1; SMILES [H+]
Right side:
- (3S,4R)-3,4-dihydroxycyclohexa-1,5-diene-1,4-dicarboxylate: CHEBI:57412; formula C8H6O6, charge -2; SMILES O=C([O-])C1=C[C@H](O)[C@@](O)(C(=O)[O-])C=C1
- NAD(+) [NAD(1−)]: CHEBI:57540; formula C21H26N7O14P2, charge -1; SMILES NC(=O)c1ccc[n+]([C@@H]2O[C@H](COP(=O)([O-])OP(=O)([O-])OC[C@H]3O[C@@H](n4cnc5c(N)ncnc54)[C@H](O)[C@@H]3O)[C@@H](O)[C@H]2O)c1
Reaction SMILES (left to right): O=C([O-])C1=CC=C(C(=O)[O-])C=C1.NC(=O)C1=CN([C@@H]2O[C@H](COP(=O)([O-])OP(=O)([O-])OC[C@H]3O[C@@H](N4C=NC5=C4N=CN=C5N)[C@H](O)[C@@H]3O)[C@@H](O)[C@H]2O)C=CC1.O=O.[H+]>>O=C([O-])C1=C[C@H](O)[C@@](O)(C(=O)[O-])C=C1.NC(=O)C1=CC=C[N+]([C@@H]2O[C@H](COP(=O)([O-])OP(=O)([O-])OC[C@H]3O[C@@H](N4C=NC5=C4N=CN=C5N)[C@H](O)[C@@H]3O)[C@@H](O)[C@H]2O)=C1
Status: approved, chemically balanced.
Gene Ontology function: GO:0018628 terephthalate 1,2-dioxygenase activity
Cross-references: MetaCyc 1.14.12.15-RXN; KEGG R05148

Enzymes curated in Swiss-Prot (6 proteins, 1 organisms):
- Comamonas sp: tphA1II, Terephthalate 1,2-dioxygenase, reductase component 2 (Q3C1D2; experimental; PMID:18776687); tphA3II, Terephthalate 1,2-dioxygenase, terminal oxygenase component subunit beta 2 (Q3C1D4; experimental; PMID:18776687); tphA2II, Terephthalate 1,2-dioxygenase, terminal oxygenase component subunit alpha 2 (Q3C1D5; experimental; PMID:18776687); tphA1I, Terephthalate 1,2-dioxygenase, reductase component 1 (Q3C1E0; experimental; PMID:18776687); tphA3I, Terephthalate 1,2-dioxygenase, terminal oxygenase component subunit beta 1 (Q3C1E2; experimental; PMID:18776687); tphA2I, Terephthalate 1,2-dioxygenase, terminal oxygenase component subunit alpha 1 (Q3C1E3; experimental; PMID:18776687)

Literature: PMID:18776687, PMID:7961417
